C6 (complement component 6)
Signalling relations curated in SPIKE. Organism: Homo sapiens.

Upstream: C5 activates (+) C6. Extracted automatically from Kegg XML filespath:hsa04610
Downstream: C6 activates (+) C7. Extracted automatically from Kegg XML filespath:hsa04610
Interacts with: NCK1 [PMID 17474147]; FYN [PMID 17474147]; ABL1 [PMID 17474147]